Pathway figure: Bidirectional microglia–neuron interactions in the healthy or stressed brain
Paper: How stress shapes neuroimmune function: implications for the neurobiology of psychiatric disorders. Ja Wook Koo, et al. Biol Psychiatry. ;90(2):74-84. PMC8126571, F1
Candidate Homo sapiens genes, from OCR of the figure and alias matching: BDNF, CSF1, HMGB1, IL1B
Candidate Mus musculus genes, from OCR of the figure and alias matching: Bdnf, cx, Csf1, Hmgb1

Caption: (A) Under physiological or homeostatic conditions, neurons can produce and release soluble factors such as CX3C chemokine ligand 1 (CX3CL1, also named fractalkine), colony-stimulating factor 1 (CSF1), and transforming growth factor-β (TGF-β), which bind to their receptors on microglia to maintain their functional state (e.g., ramified phenotype). In particular, ATP released from neurons guides movement of microglial processes by binding to microglial P2RY12 (purinergic receptor P2Y, G-protein coupled, 12). Further, microglia have been suggested to involve synaptogenesis through microglia-derived BDNF. In these steady-state conditions, there are low levels of circulating monocytes patrolling for infection or tissue damage in the vasculature. (B) Under pathological conditions and chronic stress, microglia alter their morphology with increased cell body size and thickened processes. In this state, CX3CL1 from neurons can regulate microglia activation by binding to its receptor CX3CR1 on microglia. In contrast, elevated levels of CSF1, high-mobility group box 1 (HMGB1) and adenosine triphosphate (ATP) in the pathological conditions such as stress exposure has been implicated in neuronal plasticity and psychiatric disorders. Notably, DAMP-associated pathways (e.g., HMGB1-RAGE, ATP-P2X7R signaling) trigger a critical convergent molecular pathway, termed the NOD-, LRR- and pyrin domain-containing 3 (NLRP3) inflammasome. Finally, the activation of NLRP3 inflammasome in microglia results in the production and release of the pro-inflammatory cytokines, including IL-1β. In response to chronic stress, monocytes can be released into circulate and traffic to the brain. The peripheral monocytes in the brain converge with activated microglia to amplify inflammatory signaling. Increased peripheral cytokines (i.e., IL-1β, TNF-α, IL-6) also can penetrate into the brain via passive or active mechanisms and activate microglial stress responses.
